One subsystem of iUMNK88_1353, a genome-scale metabolic model of Escherichia coli UMNK88: 3 reactions and 3 genes.

1. Piperideine dehydrogenase, EC 1.5.1
   2 H2O + NAD+ + Piperideine => 5-Aminopentanoate + H+ + NADH  (cytosol)
   Genes: UMNK88_3881
   MetaNetX MNXR103138

2. Glutarate-semialdehyde:NAD+ oxidoreductase, EC 1.2.1.20
   H2O + NAD+ + 5-Oxopentanoate <=> Glutarate + 2 H+ + NADH  (cytosol)
   Genes: UMNK88_3330
   Rhea 12065, 12064; KEGG R02401; MetaNetX MNXR102248

3. Glutaryl-CoA synthetase, EC 6.2.1.6
   ATP + CoA + Glutarate => ADP + Glutaryl-CoA mitochondria + Phosphate  (cytosol)
   Genes: sucD
   Rhea 14172, 14169; KEGG R02402; MetaNetX MNXR100212

Subsystem: Lysine Metabolism